Pathway: CTP biosynthesis via de novo pathway
Organism: Azospirillum brasilense

Class: Pyrimidine metabolism

Sub-pathway: CTP from UDP
Step 2 of 2: CTP synthase, gene pyrG, UniProt P28595, EC 6.3.4.2
  UTP + L-glutamine + ATP + H2O = CTP + L-glutamate + ADP + phosphate + 2 H(+) [RHEA:26426]
  L-glutamine + H2O = L-glutamate + NH4(+) [RHEA:15889]
  UTP + NH4(+) + ATP = CTP + ADP + phosphate + 2 H(+) [RHEA:16597]
  Regulation: Allosterically activated by GTP, when glutamine is the substrate; GTP has no effect on the reaction when ammonia is the substrate. The allosteric effector GTP functions by stabilizing the protein conformation that binds the tetrahedral intermediate(s) formed during glutamine hydrolysis. Inhibited by the product CTP, via allosteric rather than competitive inhibition.
  Function: Catalyzes the ATP-dependent amination of UTP to CTP with either L-glutamine or ammonia as the source of nitrogen (PubMed:8138139). Regulates intracellular CTP levels through interactions with the four ribonucleotide triphosphates (By similarity).
  Evidence for the pathway: by sequence model
